ERB Impedes Prostate Cancer EMT by Destabilizing HIF-1A and Inhibiting VEGF-Mediated Snail Nuclear Localization: Implications for Gleason Grading
ERβ Impedes Prostate Cancer EMT by Destabilizing HIF-1α and Inhibiting VEGF-Mediated Snail Nuclear Localization: Implications for Gleason Grading. Paul Mak, et al. Cancer Cell. 2010 Apr 13;17(4):319-332. PMC2881822, F8

The interaction of ERβ1 with its ligand 3β-Adiol represses an EMT by destabilizing HIF-1α and inhibiting VEGF-A transcription. Stimuli that induce an EMT diminish ERβ1 expression resulting in increased VEGF-A expression and the consequent activation of a VEGF-A/NRP1 signaling pathway that inhibits GSK-3β and promotes Snail1 nuclear localization.

Possible Homo sapiens genes, matched automatically to the figure's text: NRP1, VEGFA, CDH1
